CDP-diacylglycerol biosynthesis in Thermotoga maritima (strain ATCC 43589 / DSM 3109 / JCM 10099 / NBRC 100826 / MSB8)

Class: Phospholipid metabolism

Sub-pathway: CDP-diacylglycerol from sn-glycerol 3-phosphate
Step 3 of 3: Phosphatidate cytidylyltransferase, gene cdsA (TM_1397), UniProt Q9X1B7, EC 2.7.7.41
  a 1,2-diacyl-sn-glycero-3-phosphate + CTP + H(+) => a CDP-1,2-diacyl-sn-glycerol + diphosphate [RHEA:16229]
  Location: Cell membrane; Multi-pass membrane protein
  Function: Transferase that catalyzes the synthesis of a CDP-diacylglycerol (CDP-DAG), the activated form of a phosphatidate.
  Evidence for the pathway: by similarity
